Lipoprotein biosynthesis (signal peptide cleavage) in Bartonella quintana (strain Toulouse) (Rochalimaea quintana)

Class: Protein modification

Member: Lipoprotein signal peptidase, gene lspA (BQ00090), UniProt Q6G1A8, EC 3.4.23.36
  Release of signal peptides from bacterial membrane prolipoproteins. Hydrolyzes -Xaa-Yaa-Zaa-|-(S,diacylglyceryl)Cys-, in which Xaa is hydrophobic (preferably Leu), and Yaa (Ala or Ser) and Zaa (Gly or Ala) have small, neutral side chains.
  Location: Cell inner membrane; Multi-pass membrane protein
  Evidence for the pathway: by sequence model
